Organism: Vibrio vulnificus MO6-24/O
Source: CollecTF

Repressed targets (3):
- VVMO6_00833: site TAACTGATCTATTAATTAATAA at NC_014965.1:926400-926421, DNAse footprinting, EMSA, Primer Extension assay, qRT-PCR [RNA], Visual sequence inspection, PMID 22679105
Operon VVMO6_04199 to VVMO6_04198
  - VVMO6_04199: site AATGATGTTAATGATAATTATT at NC_014966.1:1410209-1410230, DNAse footprinting, EMSA, Luciferase reporter assay, qRT-PCR [RNA], Site directed mutagenesis, PMID 22696215
  - VVMO6_04198

Regulon: SmcR regulon
Regulator gene: Q7ME71
